The ATG autophagic pathway

Organism: Plasmodium falciparum 3D7
Source: Malaria Parasite Metabolic Pathways (MPMP)

Proteins in the map:
- Atg1 kinase (EC 2.7.11.1): PF3D7_1337800 (calcium-dependent protein kinase 5, CDPK5)
- Atg11: PF3D7_0216700 (autophagy-related protein 11, putative); PF3D7_1239800 (conserved Plasmodium protein, unknown function)
- Atg12: PF3D7_1470000 (autophagy-related protein 12, putative)
- Atg13: PF3D7_1201400 (Plasmodium exported protein, unknown function)
- Atg14: PF3D7_0709400 (Cg7 protein)
- Atg16: PF3D7_0822800 (U5 small nuclear ribonucleoprotein 40 kda protein, putative)
- Atg17: PF3D7_0203000 (repetitive organellar protein, putative)
- Atg18: PF3D7_1012900 (autophagy-related protein 18)
- Atg2: PF3D7_1428300 (proliferation-associated protein 2g4, putative)
- Atg23: PF3D7_1126700 (conserved plasmodium protein, unknown function)
- Atg5: PF3D7_1430400 (conserved Plasmodium protein, unknown function)
- Atg6: PF3D7_1335400 (reticulocyte binding protein 2 homologue a)
- Atg8: PF3D7_1019900 (autophagy-related protein 8)
- Atg9: PF3D7_0422200 (erythrocyte membrane-associated antigen)
- Phosphatidylinositol 3-kinase (EC 2.7.1.137): PF3D7_0311300 (phosphatidylinositol 3- and 4-kinase, putative); PF3D7_0515300 (phosphatidylinositol 3-kinase)
- TOR kinase (EC 2.7.11.24): PF3D7_1431500 (mitogen-activated protein kinase 1)
- VAC8: PF3D7_0812400 (karyopherin alpha)
- VPS15: PF3D7_0823000 (serine/threonine protein kinase vps15)
- VPS15 (EC 2.7.11.24): PF3D7_1431500 (mitogen-activated protein kinase 1)
- VPS34 (EC 2.7.1.137): PF3D7_0515300 (phosphatidylinositol 3-kinase)

Category: Biochemistry > Post-translational - Ubiquitin-dependent processes
